Organism: Mus musculus
Source: PhosphoSitePlus regulatory sites

Modified sites with a known effect (1):
- T249 phosphorylation: MSRTHLHtPPDLPEG | function: enzymatic activity, induced | process: cell differentiation, inhibited; transcription, inhibited; signaling pathway regulation | note: inhibits Smad1/5/8-dependent signaling | PMID 35304894

Protein: Smurf2 (SMAD specific E3 ubiquitin protein ligase 2)
Protein type: EC 6.3.2.-; EC 6.3.2.19; Ligase; UBIQUITIN LIGASE; Ubiquitin conjugating system; Ubiquitin ligase
UniProt: A2A5Z6
